Schematic of the signaling pathway activated by galanin (Gal) in GnRH neurons
Galanin Activates G Protein Gated Inwardly Rectifying Potassium Channels and Suppresses Kisspeptin-10 Activation of GnRH Neurons. Stephanie Constantin, et al. Endocrinology. 2016 Aug;157(8):3197-3212. PMC4967115, F9

Schematic of the signaling pathway activated by galanin (Gal) in GnRH neurons. Upon the binding of Gal to the GalR1, the β/γ-subunit of the dissociated G protein activates GIRK channels. The potassium efflux hyperpolarizes the GnRH neuron and consequently reduces GnRH neuronal activity.
